# GABAB receptor
Class: G protein-coupled receptor
Family: GABAB receptors
Subunits: KCTD8|KCTD12|KCTD12b|KCTD16|GABAB1|GABAB2

Ligands:
Endogenous: GABA (agonist, full agonist; pIC50 8.3; rat)
Endogenous: GABA (agonist, full agonist; pKi 4.1-6.7; human; PMID 11082110, 12663046)
Approved drug: γ-hydroxybutyrate (agonist, partial agonist; human; PMID 40449125)
Approved drug: baclofen (agonist, full agonist; pKi 4.3-6.2; human; PMID 11082110, 12663046)
(-)-baclofen (agonist, full agonist; pIC50 8.5; rat)
3-APMPA (agonist, full agonist; pIC50 8.2; rat)
3-APMPA (agonist, full agonist; pKi 5.1; human; PMID 11082110)
3-APPA (agonist; pIC50 9.7; rat)
3-APPA (agonist, full agonist; pKi 5.2-7.2; human; PMID 12663046)
CGP44532 (agonist, full agonist; pIC50 8.6; rat)
[3H](R)-(-)-baclofen (agonist)
rac-BHFF (allosteric modulator, positive; pEC50 6.6; human; PMID 18536733)
CGP7930 (allosteric modulator, positive; human; PMID 11641424)
GS39783 (allosteric modulator, positive; pKB 4.7; human; PMID 12954816, 29514854)
2-hydroxy-saclofen (antagonist; pIC50 4.1; rat; PMID 9069281)
CGP 36742 (antagonist; pIC50 5.6; rat; PMID 12037141)
CGP 46381 (antagonist; pKi 5.3; human; PMID 11082110)
CGP 54626A (antagonist; pKi 8.1-8.2; human; PMID 11082110, 12663046)
CGP35348 (antagonist; pIC50 5.4; rat; PMID 12037141)
CGP35348 (antagonist; pKi 4.4; human; PMID 11082110)
CGP55845 (antagonist; pIC50 9.8; rat; PMID 12037141)
CGP55845 (antagonist; pKi 7.8; human; PMID 11082110)
CGP62349 (antagonist; pKi 8.5-8.9; human; PMID 11082110, 12663046)
SCH50911 (antagonist; pIC50 6.5; rat; PMID 7562513)
SCH50911 (antagonist; pKi 5.5-6.0; human; PMID 11082110, 12663046)
[125I]CGP64213 (antagonist; pKd 9.0; rat; PMID 10692480)
[125I]CGP71872 (antagonist; pKd 9.0; rat; PMID 9069281)
[3H]CGP54626 (antagonist; pKi 9.1; rat; PMID 9872315)
[3H]CGP62349 (antagonist; pKd 9.1; rat; PMID 10521582)
phaclofen (antagonist; pIC50 4.1; rat; PMID 12037141)
phaclofen (antagonist; pKi 3.9; human; PMID 11082110)
saclofen (antagonist; pKi 3.7-4.3; human; PMID 11082110, 12663046)
saclofen (antagonist; pIC50 5.4; rat; PMID 12037141)